Zhang2009 - Genome-scale metabolic network of Thermotoga maritima (BioModels MODEL1507180048): Exchange and demand reactions
Organism: Thermotoga maritima
82 reactions.

Boundary reactions, cytoplasm, leaves the system: di-myo-inositol 1,1' phosphate; Pyridoxal 5'-phosphate; Spermine; Thiamine diphosphate.

Boundary reactions, extracellular, leaves the system: Acetate; L-Alanine; amylose (n=300 repeat units, alpha-1,4-glc); L-Arabinose; cellulose (n=4 repeating units); celluose (n=500 repeating units, beta-1,4 glc); cellulose (n=6 repeating units); cellobiose; Cytosine; D-Fructose; D-Galactose; galactomannan(n=4 repeat units mannose, alpha-1,4 man); galactomannan(n=6 repeat units mannose, alpha-1,4 man); galactomannan (n=600 repeat units mannose, alpha-1,4 man); glucomannan (n=4 repeat units, glc beta-1,4 man); glucomannan (n=6 repeat units, glc beta-1,4 man); glucomannan (n=600 repeat units, glc beta-1,4 man); beta-1,3/1,4-glucan (Barley, n=1500, Glc beta1->3,4 Glc); beta-1,3/1,4-glucan (Barley, n=4, Glc beta1->3,4 Glc); beta-1,3/1,4-glucan (Barley, n=6, Glc beta1->3,4 Glc); Glycerol; Glycerol 3-phosphate; glycogen (n=1500 repeat units) (glc alpha 1,4/6 glc); H2; Hydrogen sulfide; Bicarbonate; L-Isoleucine; myo-Inositol; L-Lactate; Lactose; L-Leucine; laminarin (n=30 repeat units, beta -1,3 glc); Laminaribiose; Maltose; Maltotriose; Maltotetraose; D-Mannose; Mannobiose (beta-1,4); mannotriose (beta-1,4); mannotetraose; Melibiose; Putrescine; pullulan (n=1200 repeat units, alpha-1,4 and alph-1,6 bounds); Raffinose; D-Ribose; L-Rhamnose; Spermidine; starch n=1200 repeat units (300 repeat units amylose, 900 repeat units amylopectin, corresponds to potatoe starch); Sucrose; L-Threonine; Trehalose; Uracil; L-Valine; Xanthine; Xanthosine; D-Xylose; xylotriose; Xylan (12 backbone units, 3 glcur side chain); Xylan (4 backbone units, 1 glcur side chain); Xylan (8 backbone units, 2 glcur side chain); Xylobiose.

Boundary reactions, extracellular, both ways: CO2; Fe3+; D-Glucose; H+; H2O; magnesium; Sodium; Ammonium; Phosphate; Sulfur; Zinc.

Boundary reactions, extracellular, enters the system: Fe2+.

Boundary reactions, cytoplasm, both ways: 4-Hydroxy-benzyl alcohol; 5-Methylthioadenosine; apoprotein; Glycolaldehyde; Adenosine 3',5'-bisphosphate.